Curated chemical-gene interactions, Comparative Toxicogenomics Database
Organism: Mus musculus

Interactions in context:
- lonidamine inhibits the reaction [[myelin oligodendrocyte glycoprotein (35-55) co-treated with Freund's Adjuvant co-treated with Pertussis Toxin co-treated with the compound] results in increased expression of CASP1 protein] (PMID 36577999)
- [myelin oligodendrocyte glycoprotein (35-55) co-treated with Freund's Adjuvant co-treated with Pertussis Toxin co-treated with the compound] results in increased expression of CASP1 protein (PMID 36577999)
- lonidamine inhibits the reaction [[myelin oligodendrocyte glycoprotein (35-55) co-treated with Freund's Adjuvant co-treated with Pertussis Toxin co-treated with the compound] results in increased expression of GSDMD protein] (PMID 36577999)
- [myelin oligodendrocyte glycoprotein (35-55) co-treated with Freund's Adjuvant co-treated with Pertussis Toxin co-treated with the compound] results in increased expression of GSDMD protein (PMID 36577999)
- lonidamine inhibits the reaction [[myelin oligodendrocyte glycoprotein (35-55) co-treated with Freund's Adjuvant co-treated with Pertussis Toxin co-treated with the compound] results in increased expression of IL18 protein] (PMID 36577999)
- [myelin oligodendrocyte glycoprotein (35-55) co-treated with Freund's Adjuvant co-treated with Pertussis Toxin co-treated with the compound] results in increased expression of IL18 protein (PMID 36577999)
- lonidamine inhibits the reaction [[myelin oligodendrocyte glycoprotein (35-55) co-treated with Freund's Adjuvant co-treated with Pertussis Toxin co-treated with the compound] results in increased expression of IL1B protein] (PMID 36577999)
- [myelin oligodendrocyte glycoprotein (35-55) co-treated with Freund's Adjuvant co-treated with Pertussis Toxin co-treated with the compound] results in increased expression of IL1B protein (PMID 36577999)
- the compound inhibits the reaction [sodium arsenite results in increased phosphorylation of JUN protein] (PMID 11035063)
- the compound inhibits the reaction [sodium arsenite results in increased phosphorylation of MAPK1 protein] (PMID 11035063)
- the compound inhibits the reaction [sodium arsenite results in increased phosphorylation of MAPK3 protein] (PMID 11035063)
- the compound inhibits the reaction [sodium arsenite results in increased cleavage of PARP1 protein] (PMID 11035063)
- lonidamine inhibits the reaction [[myelin oligodendrocyte glycoprotein (35-55) co-treated with Freund's Adjuvant co-treated with Pertussis Toxin co-treated with the compound] inhibits the reaction [PYCARD protein binds to PYCARD protein]] (PMID 36577999)
- [myelin oligodendrocyte glycoprotein (35-55) co-treated with Freund's Adjuvant co-treated with Pertussis Toxin co-treated with the compound] inhibits the reaction [PYCARD protein binds to PYCARD protein] (PMID 36577999)
- the compound inhibits the reaction [sodium arsenite promotes the reaction [THY1 protein binds to THY1 protein]] (PMID 11035063)

Effects on cell and tissue processes:
- lonidamine inhibits the reaction [[myelin oligodendrocyte glycoprotein (35-55) co-treated with Freund's Adjuvant co-treated with Pertussis Toxin co-treated with the compound] results in increased leukocyte migration involved in immune response], in Spinal Cord (PMID 36577999)
- lonidamine inhibits the reaction [[myelin oligodendrocyte glycoprotein (35-55) co-treated with Freund's Adjuvant co-treated with Pertussis Toxin co-treated with the compound] results in increased leukocyte migration involved in immune response], in Brain (PMID 36577999)
- [myelin oligodendrocyte glycoprotein (35-55) co-treated with Freund's Adjuvant co-treated with Pertussis Toxin co-treated with the compound] results in increased leukocyte migration involved in immune response, in Spinal Cord (PMID 36577999)
- [myelin oligodendrocyte glycoprotein (35-55) co-treated with Freund's Adjuvant co-treated with Pertussis Toxin co-treated with the compound] results in increased leukocyte migration involved in immune response, in Brain (PMID 36577999)
- lonidamine inhibits the reaction [[myelin oligodendrocyte glycoprotein (35-55) co-treated with Freund's Adjuvant co-treated with Pertussis Toxin co-treated with the compound] results in increased leukocyte migration involved in inflammatory response], in Spinal Cord (PMID 36577999)
- [myelin oligodendrocyte glycoprotein (35-55) co-treated with Freund's Adjuvant co-treated with Pertussis Toxin co-treated with the compound] results in increased leukocyte migration involved in inflammatory response, in Spinal Cord (PMID 36577999)
- lonidamine inhibits the reaction [[myelin oligodendrocyte glycoprotein (35-55) co-treated with Freund's Adjuvant co-treated with Pertussis Toxin co-treated with the compound] results in decreased myelination], in Spinal Cord, Neurons (PMID 36577999)
- [myelin oligodendrocyte glycoprotein (35-55) co-treated with Freund's Adjuvant co-treated with Pertussis Toxin co-treated with the compound] results in decreased myelination, in Spinal Cord, Neurons (PMID 36577999)

Compound: betadex (MeSH C031215)
